GET1 (SGD:S000002988)
GO-CAM causal activity model. Organism: Saccharomyces cerevisiae S288C.

Annotated activities:
- GET1 acts in retrograde vesicle-mediated transport, Golgi to endoplasmic reticulum [PMID 16269340]
- GET1 acts in mitophagy [PMID 29673596]
- GET1 acts in tail-anchored membrane protein insertion into ER membrane [PMID 18724936]
- GET1 has protein-membrane adaptor activity [PMID 18724936]
Other statements:
- GET1 (located in endoplasmic reticulum) [PMID 14562095]
- GET1 (located in mitochondrion) [PMID 16823961]
- GET1 (part of GET complex) [PMID 16269340]